Ovalbumin
Homo sapiens, Comparative Toxicogenomics Database, MeSH D010047

Ovalbumin results in increased expression of protein:
- IL6, NOS2, PTGS2, TNF (PMID 22381257)

Ovalbumin results in increased secretion of protein:
- IL6, TNF (PMID 22381257)

Ovalbumin results in increased expression of mRNA:
- IL6 (PMID 22381257)

Interactions in context:
- monascin inhibits the reaction [Ovalbumin results in increased expression of IL6 mRNA] (PMID 22381257)
- monascin inhibits the reaction [Ovalbumin results in increased expression of IL6 protein] (PMID 22381257)
- monascin inhibits the reaction [Ovalbumin results in increased secretion of IL6 protein] (PMID 22381257)
- monascin inhibits the reaction [Ovalbumin results in increased expression of NOS2 protein] (PMID 22381257)
- monascin inhibits the reaction [Ovalbumin results in increased expression of PTGS2 protein] (PMID 22381257)
- monascin inhibits the reaction [[Ovalbumin co-treated with 2-chloro-5-nitrobenzanilide] results in increased expression of TNF protein] (PMID 22381257)
- monascin inhibits the reaction [[Ovalbumin co-treated with MK-886] results in increased expression of TNF protein] (PMID 22381257)
- monascin inhibits the reaction [Ovalbumin results in increased expression of TNF mRNA] (PMID 22381257)
- monascin inhibits the reaction [Ovalbumin results in increased expression of TNF protein] (PMID 22381257)
- monascin inhibits the reaction [Ovalbumin results in increased secretion of TNF protein] (PMID 22381257)
- [Ovalbumin co-treated with 2-chloro-5-nitrobenzanilide] results in increased expression of TNF protein (PMID 22381257)
- [Ovalbumin co-treated with MK-886] results in increased expression of TNF protein (PMID 22381257)

Effects on cell and tissue processes:
- Ovalbumin results in increased mast cell degranulation, in Mast Cells, Cells, Cultured (PMID 31672514)
- Quercetin inhibits the reaction [Ovalbumin results in increased mast cell degranulation], in Mast Cells, Cells, Cultured (PMID 31672514)
